Organism: Oceanicola batsensis HTCC2597
Source: RegPrecise 3
Regulator type: Transcription factor
Size: 7 genes in 1 operons
Method: comparative genomics reconstruction; positions are relative to the first gene's start codon

Regulated operons:
- chvI-chvG-Jann_0538-manX-OB2597_10144-phbH-OB2597_10134. Site: GATTCG-(12)-GATTGT at -91 (score 7.4). Genes: chvI (OB2597_10164): DNA-binding response regulator ChvI; chvG (OB2597_10159): Sensor histidine kinase ChvG (EC 2.7.3.-); Jann_0538 (OB2597_10154): HPr kinase/phosphorylase (EC 2.7.1.-) (EC 2.7.4.-); manX (OB2597_10149): Uncharacterized P-loop ATPase protein UPF0042; OB2597_10144: PTS system IIA component, mannose/fructose/sorbose (Man) family; phbH (OB2597_10139): Phosphocarrier protein HPr EC=2.7.11.-; OB2597_10134: hypothetical protein.

Regulon: Chvl regulon
Regulator family: OmpR
Regulator locus tag: OB2597_10164
Regulog: Chvl - Rhodobacterales
